Organism: Mus musculus
Source: PhosphoSitePlus regulatory sites

Modified sites with a known effect (1):
- S123 phosphorylation: PILVDNPsPSPMETS | process: cytoskeletal reorganization | note: promotes meiotic resumption | PMID 25349079

Protein: Ccnb1 (cyclin B1)
Protein type: Activator; Cell cycle regulation
UniProt: P24860
